Decrease, sox9 expression leads to Altered, Cardiovascular development/function
Key event relationship 2691, AOP-Wiki
Upstream event: Decrease, sox9 expression
Downstream event: Altered, Cardiovascular development/function

Taxa (evidence): zebrafish (high), mouse (high), human (high), Salmo salar (moderate), chicken (moderate)
Life stages: Embryo (high), Development (high)
Sex: Unspecific (high)

Part of:
- Aryl hydrocarbon receptor activation leading to early life stage mortality via sox9 repression induced cardiovascular toxicity (AOP 456)

Description:
- Sox9 is an important transcriptional regulator that has been implicated in several functions including cardiovascular development (Akiyama et al., 2004).
- Additionally, exposure of different animals to relevant environmental pollutants leads to a significant decrease of sox9 expression (Garcia et al., 2017; Shi et al., 2017; Tussellino et al., 2016).
- This KER provides lines of evidence linking the sox9 repression to alterations in cardiovascular system development and function.

Weight of evidence:
KER 2691 concordance table: https://aopwiki.org/system/dragonfly/production/2022/10/20/39ueqelreb_Concordance_Table_sox9_to_cardiovascular_clean.pdf

Biological plausibility:
- Several studies in different organisms such as rodents, chicken, frogs, and fish, have identified both sox9 mRNA and protein spatiotemporal expressions in the developing heart (Gallina and Lincoln 2019; Guo et al., 2010; Lee and Saint-Jeannet 2009; Liu et al., 2007; Montero et al., 2002; Ng et al., 1997; Plavicki et al., 2014; Rahkonen et al., 2003; Zhao et al., 2007).
- Using chip-seq, the sox9 protein has been found to interact with the genomic regions of proliferation genes as well as important transcription factors involved in mouse heart development (Garside et al., 2015), making it conceivable that the loss of sox9 can have a significant impact on cardiovascular development.
- Zebrafish exposed to 1ng/mL TCDD have reduced sox9b (one of two paralogs of sox9 in zebrafish) expression in the heart (Hofsteen et al., 2013).
- In a mouse embryonic study, the loss of kruppel-like factor 2 (part of the zinc-finger family of transcription factors) led to obvious heart malformations, while also repressing expression of sox9 (Chiplunkar et al., 2013).

Empirical evidence:
Empirical evidence and essentiality of KEup for KEdown to occur
- Mutations in the sox9 gene locus as well as in the gene regulatory region in humans have been associated with chronic and congenital heart diseases (Gong et al., 2022; Sanchez-Castro et al., 2013) suggesting the importance of normal sox9 expression levels for normal cardiovascular development. These results were also recapitulated in goats, where a 4bp deletion in the 3’UTR of the sox9 gene altered the girth of the developing hearts (He et al., 2020).
- Cardiomyocyte-specific dominant negative sox9b led to several abnormalities in zebrafish cardiovascular structure and function, including reduced end diastolic volume and epicardium formation (Gawdzik et al., 2018). Inhibition of sox9b expression also led to downstream changes in several cardiac development-related genes such as nkx2.5, nkx2.7, myl7, and c-fos. Another study found that sox9b morpholino knockdown led to prevention of epicardium progenitors and formation of valve cushions and leaflets, as well as the zebrafish having apparent cardiovascular deformities such as pericardial edema (Hofsteen et al., 2013).
- Multiple studies investigating the impact of the loss of sox9 in mice, including one conditional inactivation study in endothelial cells and another using cre-lox generated sox9 mutants, show the significant effects on cardiovascular development and functioning in the absence of sox9 (Akiyama et al., 2004; Lincoln et al., 2007).
- Developing zebrafish exposed to a concentration range of TCDD show trends of repressing sox9b gene expression from 0.125 ng/mL, while zebrafish have apparent pericardial edema at 0.25 ng/mL TCDD exposure (Garcia et al., 2018).
- Salmon larvae exposed to the dioxin-like PCB-77 repressed sox9 at 500 day degrees at both exposure concentrations (1 or 10 ng/L), while also inducing cardiac edema and an arrhythmic effect on the heart (Olufsen and Arukwe 2011).

Uncertainties and inconsistencies:
- Important to point out that not all chemicals that induce developmental cardiovascular toxicity induce sox9 expression. For example, developmental zebrafish exposed to the fungicide, procymidone, significantly increased sox9b expression despite the fish having significant pericardial edema (Wu et al., 2018).
- One study investigated sox9b expression (on a microarray) in heart tissue from zebrafish exposed to 1ng/mL TCDD and did not detect sox9b repression, despite the same study identifying sox9b repression in the zebrafish jaws (Xiong et al. 2008). The resolution of the microarray experiment might not have been good enough to detect sox9b repression which has been identified in other studies (Hofsteen et al., 2013).

Taxonomic applicability:
The KER is likely relevant for all vertebrate species.

References:
Akiyama H, Chaboissier MC, Behringer RR, Rowitch DH, Schedl A, Epstein JA, de Crombrugghe B. 2004. Essential role of sox9 in the pathway that controls formation of cardiac valves and septa. Proc Natl Acad Sci U S A. 101(17):6502-6507.
Chiplunkar AR, Lung TK, Alhashem Y, Koppenhaver BA, Salloum FN, Kukreja RC, Haar JL, Lloyd JA. 2013. Kruppel-like factor 2 is required for normal mouse cardiac development. Plos One. 8(2).
Gallina D, Lincoln J. 2019. Dynamic expression profiles of sox9 in embryonic, post natal, and adult heart valve cell populations. Anat Rec (Hoboken). 302(1):108-116.
Garcia GR, Goodale BC, Wiley MW, La Du JK, Hendrix DA, Tanguay RL. 2017. In vivo characterization of an ahr-dependent long noncoding rna required for proper sox9b expression. Mol Pharmacol. 91(6):609-619.
Garcia GR, Shankar P, Dunham CL, Garcia A, La Du JK, Truong L, Tilton SC, Tanguay RL. 2018. Signaling events downstream of ahr activation that contribute to toxic responses: The functional role of an ahr-dependent long noncoding rna (slincr) using the zebrafish model. Environ Health Perspect. 126(11):117002.
Garside VC, Cullum R, Alder O, Lu DY, Vander Werff R, Bilenky M, Zhao Y, Jones SJ, Marra MA, Underhill TM et al. 2015. Sox9 modulates the expression of key transcription factors required for heart valve development. Development. 142(24):4340-4350.
Gawdzik JC, Yue MS, Martin NR, Elemans LMH, Lanham KA, Heideman W, Rezendes R, Baker TR, Taylor MR, Plavicki JS. 2018. Sox9b is required in cardiomyocytes for cardiac morphogenesis and function. Sci Rep. 8(1):13906.
Gong L, Wang C, Xie H, Gao J, Li T, Qi S, Wang B, Wang J. 2022. Identification of a novel heterozygous sox9 variant in a chinese family with congenital heart disease. Mol Genet Genomic Med. 10(5):e1909.
Guo X, Yan J, Liu S, Xiang B, Liu Y. 2010. Isolation and expression analyses of the sox9a gene in triploid crucian carp. Fish Physiol Biochem. 36(2):125-133.
He L, Bi Y, Wang R, Pan C, Chen H, Lan X, Qu L. 2020. Detection of a 4 bp mutation in the 3'utr region of goat sox9 gene and its effect on the growth traits. Animals (Basel). 10(4).
Hofsteen P, Plavicki J, Johnson SD, Peterson RE, Heideman W. 2013. Sox9b is required for epicardium formation and plays a role in tcdd-induced heart malformation in zebrafish. Mol Pharmacol. 84(3):353-360.
Lee YH, Saint-Jeannet JP. 2009. Characterization of molecular markers to assess cardiac cushions formation in xenopus. Dev Dynam. 238(12):3257-3265.
Lincoln J, Kist R, Scherer G, Yutzey KE. 2007. Sox9 is required for precursor cell expansion and extracellular matrix organization during mouse heart valve development. Developmental Biology. 305(1):120-132.
Liu J, Liu S, Tao M, Li W, Liu Y. 2007. Isolation and expression analysis of testicular type sox9b in allotetraploid fish. Mar Biotechnol (NY). 9(3):329-334.
Montero JA, Giron B, Arrechedera H, Cheng YC, Scotting P, Chimal-Monroy J, Garcia-Porrero JA, Hurle JM. 2002. Expression of sox8, sox9 and sox10 in the developing valves and autonomic nerves of the embryonic heart. Mech Dev. 118(1-2):199-202.
Ng LJ, Wheatley S, Muscat GE, Conway-Campbell J, Bowles J, Wright E, Bell DM, Tam PP, Cheah KS, Koopman P. 1997. Sox9 binds DNA, activates transcription, and coexpresses with type ii collagen during chondrogenesis in the mouse. Dev Biol. 183(1):108-121.
Olufsen M, Arukwe A. 2011. Developmental effects related to angiogenesis and osteogenic differentiation in salmon larvae continuously exposed to dioxin-like 3,3',4,4'-tetrachlorobiphenyl (congener 77). Aquat Toxicol. 105(3-4):669-680.
Plavicki JS, Baker TR, Burns FR, Xiong KM, Gooding AJ, Hofsteen P, Peterson RE, Heideman W. 2014. Construction and characterization of a sox9b transgenic reporter line. Int J Dev Biol. 58(9):693-699.
Rahkonen O, Savontaus M, Abdelwahid E, Vuorio E, Jokinen E. 2003. Expression patterns of cartilage collagens and sox9 during mouse heart development. Histochem Cell Biol. 120(2):103-110.
Sanchez-Castro M, Gordon CT, Petit F, Nord AS, Callier P, Andrieux J, Guerin P, Pichon O, David A, Abadie V et al. 2013. Congenital heart defects in patients with deletions upstream of sox9. Hum Mutat. 34(12):1628-1631.
Shi G, Cui Q, Pan Y, Sheng N, Sun S, Guo Y, Dai J. 2017. 6:2 chlorinated polyfluorinated ether sulfonate, a pfos alternative, induces embryotoxicity and disrupts cardiac development in zebrafish embryos. Aquat Toxicol. 185:67-75.
Tussellino M, Ronca R, Carotenuto R, Pallotta MM, Furia M, Capriglione T. 2016. Chlorpyrifos exposure affects fgf8, sox9, and bmp4 expression required for cranial neural crest morphogenesis and chondrogenesis in xenopus laevis embryos. Environ Mol Mutagen. 57(8):630-640.
Wu Y, Zuo Z, Chen M, Zhou Y, Yang Q, Zhuang S, Wang C. 2018. The developmental effects of low-level procymidone towards zebrafish embryos and involved mechanism. Chemosphere. 193:928-935.
Xiong KM, Peterson RE, Heideman W. 2008. Aryl hydrocarbon receptor-mediated down-regulation of sox9b causes jaw malformation in zebrafish embryos. Mol Pharmacol. 74(6):1544-1553.
Zhao B, Etter L, Hinton RB, Jr., Benson DW. 2007. Bmp and fgf regulatory pathways in semilunar valve precursor cells. Dev Dyn. 236(4):971-980.